MNXR118888: aromatase

Reaction: testosterone + 3 a reduced flavin + 3 O2 = formate + 3 an oxidized flavin + 17beta-estradiol + 4 H2O
Not balanced or not checked.
Compounds:
- testosterone (MNXM1363892; chebi:17347), C19H28O2, charge 0, SMILES C[C@]12CC[C@H]3[C@@H](CCC4=CC(=O)CC[C@@]43C)[C@@H]1CC[C@@H]2O
- a reduced flavin (MNXM728238; chebi:62787), C12H11N4O2*, charge 0, SMILES [*]N1C2=CC(C)=C(C)C=C2NC2=C1NC(=O)NC2=O
- O2 (MNXM735438; chebi:15379), O2, charge 0, SMILES O=O
- formate (MNXM39; chebi:15740), CHO2, charge -1, SMILES [H]C(=O)[O-]
- an oxidized flavin (MNXM729100; chebi:60531), C12H8N4O2*, charge -1, SMILES [*]N1C2=CC(C)=C(C)C=C2N=C2C(=O)[N-]C(=O)N=C21
- 17beta-estradiol (MNXM733896; chebi:16469), C18H24O2, charge 0, SMILES C[C@]12CC[C@@H]3C4=CC=C(O)C=C4CC[C@H]3[C@@H]1CC[C@@H]2O
- H2O (WATER; mnx:WATER), H2O, charge 0, SMILES [H]O[H]
EC numbers: 1.14.14.14 (aromatase)

The same reaction in each source database:
- MetaCyc RXN-14744: testosterone + 3 a reduced [NADPH-hemoprotein reductase] + 3 dioxygen => 17beta-estradiol + 3 an oxidized [NADPH-hemoprotein reductase] + 4 H2O + formate + H+
